Curated chemical-gene interactions, Comparative Toxicogenomics Database (part 2 of 10)
Organism: Homo sapiens

- [the compound co-treated with 4-(5-benzo(1,3)dioxol-5-yl-4-pyridin-2-yl-1H-imidazol-2-yl)benzamide co-treated with FGF2 protein] results in increased expression of CAPN2 protein (PMID 37664457)
- [the compound co-treated with 4-(5-benzo(1,3)dioxol-5-yl-4-pyridin-2-yl-1H-imidazol-2-yl)benzamide co-treated with FGF2 protein] results in decreased expression of CAPRIN1 protein (PMID 37664457)
- [the compound co-treated with 4-(5-benzo(1,3)dioxol-5-yl-4-pyridin-2-yl-1H-imidazol-2-yl)benzamide co-treated with FGF2 protein] results in increased expression of CAPZA1 protein (PMID 37664457)
- [the compound co-treated with 4-(5-benzo(1,3)dioxol-5-yl-4-pyridin-2-yl-1H-imidazol-2-yl)benzamide co-treated with FGF2 protein] results in increased expression of CAPZB protein (PMID 37664457)
- [the compound co-treated with 4-(5-benzo(1,3)dioxol-5-yl-4-pyridin-2-yl-1H-imidazol-2-yl)benzamide co-treated with FGF2 protein] results in increased expression of CARM1 protein (PMID 37664457)
- [the compound co-treated with 4-(5-benzo(1,3)dioxol-5-yl-4-pyridin-2-yl-1H-imidazol-2-yl)benzamide co-treated with FGF2 protein] results in decreased expression of CARS1 protein (PMID 37664457)
- [the compound co-treated with 4-(5-benzo(1,3)dioxol-5-yl-4-pyridin-2-yl-1H-imidazol-2-yl)benzamide co-treated with FGF2 protein] results in increased expression of CASK protein (PMID 37664457)
- [the compound co-treated with 4-(5-benzo(1,3)dioxol-5-yl-4-pyridin-2-yl-1H-imidazol-2-yl)benzamide co-treated with FGF2 protein] results in decreased expression of CASP3 protein (PMID 37664457)
- [the compound co-treated with 4-(5-benzo(1,3)dioxol-5-yl-4-pyridin-2-yl-1H-imidazol-2-yl)benzamide co-treated with FGF2 protein] results in decreased expression of CBR1 protein (PMID 37664457)
- [the compound co-treated with 4-(5-benzo(1,3)dioxol-5-yl-4-pyridin-2-yl-1H-imidazol-2-yl)benzamide co-treated with FGF2 protein] results in decreased expression of CBS protein (PMID 37664457)
- [the compound co-treated with 4-(5-benzo(1,3)dioxol-5-yl-4-pyridin-2-yl-1H-imidazol-2-yl)benzamide co-treated with FGF2 protein] results in increased expression of CBX1 protein (PMID 37664457)
- [the compound co-treated with 4-(5-benzo(1,3)dioxol-5-yl-4-pyridin-2-yl-1H-imidazol-2-yl)benzamide co-treated with FGF2 protein] results in increased expression of CBX5 protein (PMID 37664457)
- [the compound co-treated with 4-(5-benzo(1,3)dioxol-5-yl-4-pyridin-2-yl-1H-imidazol-2-yl)benzamide co-treated with FGF2 protein] results in increased expression of CCAR2 protein (PMID 37664457)
- [the compound co-treated with 4-(5-benzo(1,3)dioxol-5-yl-4-pyridin-2-yl-1H-imidazol-2-yl)benzamide co-treated with FGF2 protein] results in decreased expression of CCDC47 protein (PMID 37664457)
- [the compound co-treated with 4-(5-benzo(1,3)dioxol-5-yl-4-pyridin-2-yl-1H-imidazol-2-yl)benzamide co-treated with FGF2 protein] results in decreased expression of CCDC6 protein (PMID 37664457)
- [the compound co-treated with 4-(5-benzo(1,3)dioxol-5-yl-4-pyridin-2-yl-1H-imidazol-2-yl)benzamide co-treated with FGF2 protein] results in decreased expression of CCDC86 protein (PMID 37664457)
- [the compound co-treated with 4-(5-benzo(1,3)dioxol-5-yl-4-pyridin-2-yl-1H-imidazol-2-yl)benzamide co-treated with FGF2 protein] results in decreased expression of CCNB1 protein (PMID 37664457)
- [the compound co-treated with 4-(5-benzo(1,3)dioxol-5-yl-4-pyridin-2-yl-1H-imidazol-2-yl)benzamide co-treated with FGF2 protein] results in decreased expression of CCT2 protein (PMID 37664457)
- [the compound co-treated with 4-(5-benzo(1,3)dioxol-5-yl-4-pyridin-2-yl-1H-imidazol-2-yl)benzamide co-treated with FGF2 protein] results in decreased expression of CCT4 protein (PMID 37664457)
- [the compound co-treated with 4-(5-benzo(1,3)dioxol-5-yl-4-pyridin-2-yl-1H-imidazol-2-yl)benzamide co-treated with FGF2 protein] results in increased expression of CD276 protein (PMID 37664457)
- [the compound co-treated with 4-(5-benzo(1,3)dioxol-5-yl-4-pyridin-2-yl-1H-imidazol-2-yl)benzamide co-treated with FGF2 protein] results in decreased expression of CD2AP protein (PMID 37664457)
- [the compound co-treated with 4-(5-benzo(1,3)dioxol-5-yl-4-pyridin-2-yl-1H-imidazol-2-yl)benzamide co-treated with FGF2 protein] results in increased expression of CD2BP2 protein (PMID 37664457)
- [the compound co-treated with 4-(5-benzo(1,3)dioxol-5-yl-4-pyridin-2-yl-1H-imidazol-2-yl)benzamide co-treated with FGF2 protein] results in increased expression of CD59 protein (PMID 37664457)
- [the compound co-treated with 4-(5-benzo(1,3)dioxol-5-yl-4-pyridin-2-yl-1H-imidazol-2-yl)benzamide co-treated with FGF2 protein] results in increased expression of CD99 protein (PMID 37664457)
- [the compound co-treated with 4-(5-benzo(1,3)dioxol-5-yl-4-pyridin-2-yl-1H-imidazol-2-yl)benzamide co-treated with EGF protein co-treated with FGF2 protein] results in decreased expression of CDC20 mRNA (PMID 34480604)
- [the compound co-treated with 4-(5-benzo(1,3)dioxol-5-yl-4-pyridin-2-yl-1H-imidazol-2-yl)benzamide co-treated with FGF2 protein] results in decreased expression of CDC37 protein (PMID 37664457)
- [the compound co-treated with 4-(5-benzo(1,3)dioxol-5-yl-4-pyridin-2-yl-1H-imidazol-2-yl)benzamide co-treated with FGF2 protein] results in increased expression of CDC42 protein (PMID 37664457)
- [the compound co-treated with 4-(5-benzo(1,3)dioxol-5-yl-4-pyridin-2-yl-1H-imidazol-2-yl)benzamide co-treated with FGF2 protein] results in decreased expression of CDH1 protein (PMID 37664457)
- [the compound co-treated with 4-(5-benzo(1,3)dioxol-5-yl-4-pyridin-2-yl-1H-imidazol-2-yl)benzamide co-treated with EGF protein co-treated with FGF2 protein] results in increased expression of CDH10 mRNA (PMID 34480604)
- [the compound co-treated with 4-(5-benzo(1,3)dioxol-5-yl-4-pyridin-2-yl-1H-imidazol-2-yl)benzamide co-treated with FGF2 protein] results in increased expression of CDK2 protein (PMID 37664457)
- [the compound co-treated with 4-(5-benzo(1,3)dioxol-5-yl-4-pyridin-2-yl-1H-imidazol-2-yl)benzamide co-treated with EGF protein co-treated with FGF2 protein] results in increased expression of CEACAM6 mRNA (PMID 34480604)
- [the compound co-treated with 4-(5-benzo(1,3)dioxol-5-yl-4-pyridin-2-yl-1H-imidazol-2-yl)benzamide co-treated with FGF2 protein] results in decreased expression of CEBPZ protein (PMID 37664457)
- [the compound co-treated with 4-(5-benzo(1,3)dioxol-5-yl-4-pyridin-2-yl-1H-imidazol-2-yl)benzamide co-treated with FGF2 protein] results in increased expression of CELF1 protein (PMID 37664457)
- [the compound co-treated with 4-(5-benzo(1,3)dioxol-5-yl-4-pyridin-2-yl-1H-imidazol-2-yl)benzamide co-treated with FGF2 protein] results in increased expression of CELF2 protein (PMID 37664457)
- [the compound co-treated with 4-(5-benzo(1,3)dioxol-5-yl-4-pyridin-2-yl-1H-imidazol-2-yl)benzamide co-treated with FGF2 protein] results in increased expression of CEMIP2 protein (PMID 37664457)
- [the compound co-treated with 4-(5-benzo(1,3)dioxol-5-yl-4-pyridin-2-yl-1H-imidazol-2-yl)benzamide co-treated with FGF2 protein] results in increased expression of CENPV protein (PMID 37664457)
- [the compound co-treated with 4-(5-benzo(1,3)dioxol-5-yl-4-pyridin-2-yl-1H-imidazol-2-yl)benzamide co-treated with FGF2 protein] results in increased expression of CFL1 protein (PMID 37664457)
- [the compound co-treated with 4-(5-benzo(1,3)dioxol-5-yl-4-pyridin-2-yl-1H-imidazol-2-yl)benzamide co-treated with FGF2 protein] results in decreased expression of CGN protein (PMID 37664457)
- [the compound co-treated with 4-(5-benzo(1,3)dioxol-5-yl-4-pyridin-2-yl-1H-imidazol-2-yl)benzamide co-treated with FGF2 protein] results in decreased expression of CGNL1 protein (PMID 37664457)
- [the compound co-treated with 4-(5-benzo(1,3)dioxol-5-yl-4-pyridin-2-yl-1H-imidazol-2-yl)benzamide co-treated with FGF2 protein] results in increased expression of CHD4 protein (PMID 37664457)
- [the compound co-treated with 4-(5-benzo(1,3)dioxol-5-yl-4-pyridin-2-yl-1H-imidazol-2-yl)benzamide co-treated with FGF2 protein] results in decreased expression of CHLSN protein (PMID 37664457)
- [the compound co-treated with 4-(5-benzo(1,3)dioxol-5-yl-4-pyridin-2-yl-1H-imidazol-2-yl)benzamide co-treated with FGF2 protein] results in increased expression of CHMP1A protein (PMID 37664457)
- [the compound co-treated with 4-(5-benzo(1,3)dioxol-5-yl-4-pyridin-2-yl-1H-imidazol-2-yl)benzamide co-treated with FGF2 protein] results in increased expression of CHMP4A protein (PMID 37664457)
- [the compound co-treated with 4-(5-benzo(1,3)dioxol-5-yl-4-pyridin-2-yl-1H-imidazol-2-yl)benzamide co-treated with FGF2 protein] results in increased expression of CHMP4B protein (PMID 37664457)
- [the compound co-treated with 4-(5-benzo(1,3)dioxol-5-yl-4-pyridin-2-yl-1H-imidazol-2-yl)benzamide co-treated with FGF2 protein] results in decreased expression of CHORDC1 protein (PMID 37664457)
- [the compound co-treated with 4-(5-benzo(1,3)dioxol-5-yl-4-pyridin-2-yl-1H-imidazol-2-yl)benzamide co-treated with FGF2 protein] results in decreased expression of CHTOP protein (PMID 37664457)
- [the compound co-treated with 4-(5-benzo(1,3)dioxol-5-yl-4-pyridin-2-yl-1H-imidazol-2-yl)benzamide co-treated with EGF protein co-treated with FGF2 protein] results in increased expression of CIDEC mRNA (PMID 34480604)
- [the compound co-treated with 4-(5-benzo(1,3)dioxol-5-yl-4-pyridin-2-yl-1H-imidazol-2-yl)benzamide co-treated with FGF2 protein] results in increased expression of CIRBP protein (PMID 37664457)
- [the compound co-treated with 4-(5-benzo(1,3)dioxol-5-yl-4-pyridin-2-yl-1H-imidazol-2-yl)benzamide co-treated with FGF2 protein] results in increased expression of CKAP4 protein (PMID 37664457)
- [the compound co-treated with 4-(5-benzo(1,3)dioxol-5-yl-4-pyridin-2-yl-1H-imidazol-2-yl)benzamide co-treated with FGF2 protein] results in increased expression of CLASP1 protein (PMID 37664457)
- [the compound co-treated with 4-(5-benzo(1,3)dioxol-5-yl-4-pyridin-2-yl-1H-imidazol-2-yl)benzamide co-treated with FGF2 protein] results in increased expression of CLIC1 protein (PMID 37664457)
- [the compound co-treated with 4-(5-benzo(1,3)dioxol-5-yl-4-pyridin-2-yl-1H-imidazol-2-yl)benzamide co-treated with FGF2 protein] results in decreased expression of CLIC4 protein (PMID 37664457)
- [the compound co-treated with 4-(5-benzo(1,3)dioxol-5-yl-4-pyridin-2-yl-1H-imidazol-2-yl)benzamide co-treated with FGF2 protein] results in decreased expression of CLINT1 protein (PMID 37664457)
- [the compound co-treated with 4-(5-benzo(1,3)dioxol-5-yl-4-pyridin-2-yl-1H-imidazol-2-yl)benzamide co-treated with FGF2 protein] results in increased expression of CLNS1A protein (PMID 37664457)
- [the compound co-treated with 4-(5-benzo(1,3)dioxol-5-yl-4-pyridin-2-yl-1H-imidazol-2-yl)benzamide co-treated with FGF2 protein] results in decreased expression of CLPX protein (PMID 37664457)
- [the compound co-treated with 4-(5-benzo(1,3)dioxol-5-yl-4-pyridin-2-yl-1H-imidazol-2-yl)benzamide co-treated with FGF2 protein] results in increased expression of CLTB protein (PMID 37664457)
- [the compound co-treated with 4-(5-benzo(1,3)dioxol-5-yl-4-pyridin-2-yl-1H-imidazol-2-yl)benzamide co-treated with FGF2 protein] results in decreased expression of CLUH protein (PMID 37664457)
- [the compound co-treated with 4-(5-benzo(1,3)dioxol-5-yl-4-pyridin-2-yl-1H-imidazol-2-yl)benzamide co-treated with FGF2 protein] results in increased expression of CMPK1 protein (PMID 37664457)
- [the compound co-treated with 4-(5-benzo(1,3)dioxol-5-yl-4-pyridin-2-yl-1H-imidazol-2-yl)benzamide co-treated with FGF2 protein] results in decreased expression of CNN2 protein (PMID 37664457)
- [the compound co-treated with 4-(5-benzo(1,3)dioxol-5-yl-4-pyridin-2-yl-1H-imidazol-2-yl)benzamide co-treated with FGF2 protein] results in increased expression of CNP protein (PMID 37664457)
- [the compound co-treated with 4-(5-benzo(1,3)dioxol-5-yl-4-pyridin-2-yl-1H-imidazol-2-yl)benzamide co-treated with FGF2 protein] results in decreased expression of CNPY2 protein (PMID 37664457)
- [the compound co-treated with 4-(5-benzo(1,3)dioxol-5-yl-4-pyridin-2-yl-1H-imidazol-2-yl)benzamide co-treated with FGF2 protein] results in increased expression of CNTFR protein (PMID 37664457)
- [the compound co-treated with 4-(5-benzo(1,3)dioxol-5-yl-4-pyridin-2-yl-1H-imidazol-2-yl)benzamide co-treated with EGF protein co-treated with FGF2 protein] results in increased expression of COL3A1 mRNA (PMID 34480604)
- [the compound co-treated with 4-(5-benzo(1,3)dioxol-5-yl-4-pyridin-2-yl-1H-imidazol-2-yl)benzamide co-treated with FGF2 protein] results in decreased expression of COPG1 protein (PMID 37664457)
- [the compound co-treated with 4-(5-benzo(1,3)dioxol-5-yl-4-pyridin-2-yl-1H-imidazol-2-yl)benzamide co-treated with FGF2 protein] results in increased expression of COPS2 protein (PMID 37664457)
- [the compound co-treated with 4-(5-benzo(1,3)dioxol-5-yl-4-pyridin-2-yl-1H-imidazol-2-yl)benzamide co-treated with FGF2 protein] results in increased expression of COPS3 protein (PMID 37664457)
- [the compound co-treated with 4-(5-benzo(1,3)dioxol-5-yl-4-pyridin-2-yl-1H-imidazol-2-yl)benzamide co-treated with FGF2 protein] results in increased expression of COPS4 protein (PMID 37664457)
- [the compound co-treated with 4-(5-benzo(1,3)dioxol-5-yl-4-pyridin-2-yl-1H-imidazol-2-yl)benzamide co-treated with FGF2 protein] results in increased expression of COPS5 protein (PMID 37664457)
- [the compound co-treated with 4-(5-benzo(1,3)dioxol-5-yl-4-pyridin-2-yl-1H-imidazol-2-yl)benzamide co-treated with FGF2 protein] results in increased expression of COPS6 protein (PMID 37664457)
- [the compound co-treated with 4-(5-benzo(1,3)dioxol-5-yl-4-pyridin-2-yl-1H-imidazol-2-yl)benzamide co-treated with FGF2 protein] results in increased expression of COPS7B protein (PMID 37664457)
- [the compound co-treated with 4-(5-benzo(1,3)dioxol-5-yl-4-pyridin-2-yl-1H-imidazol-2-yl)benzamide co-treated with FGF2 protein] results in increased expression of COTL1 protein (PMID 37664457)
- [the compound co-treated with 4-(5-benzo(1,3)dioxol-5-yl-4-pyridin-2-yl-1H-imidazol-2-yl)benzamide co-treated with FGF2 protein] results in decreased expression of COX2 protein (PMID 37664457)
- [the compound co-treated with 4-(5-benzo(1,3)dioxol-5-yl-4-pyridin-2-yl-1H-imidazol-2-yl)benzamide co-treated with FGF2 protein] results in decreased expression of COX4I1 protein (PMID 37664457)
- [the compound co-treated with 4-(5-benzo(1,3)dioxol-5-yl-4-pyridin-2-yl-1H-imidazol-2-yl)benzamide co-treated with FGF2 protein] results in decreased expression of COX5A protein (PMID 37664457)
- [the compound co-treated with 4-(5-benzo(1,3)dioxol-5-yl-4-pyridin-2-yl-1H-imidazol-2-yl)benzamide co-treated with FGF2 protein] results in decreased expression of COX5B protein (PMID 37664457)
- [the compound co-treated with 4-(5-benzo(1,3)dioxol-5-yl-4-pyridin-2-yl-1H-imidazol-2-yl)benzamide co-treated with FGF2 protein] results in decreased expression of COX6C protein (PMID 37664457)
- [the compound co-treated with 4-(5-benzo(1,3)dioxol-5-yl-4-pyridin-2-yl-1H-imidazol-2-yl)benzamide co-treated with FGF2 protein] results in decreased expression of COX7A2 protein (PMID 37664457)
- [the compound co-treated with 4-(5-benzo(1,3)dioxol-5-yl-4-pyridin-2-yl-1H-imidazol-2-yl)benzamide co-treated with FGF2 protein] results in decreased expression of COXFA4 protein (PMID 37664457)
- [the compound co-treated with 4-(5-benzo(1,3)dioxol-5-yl-4-pyridin-2-yl-1H-imidazol-2-yl)benzamide co-treated with FGF2 protein] results in increased expression of CPNE1 protein (PMID 37664457)
- [the compound co-treated with 4-(5-benzo(1,3)dioxol-5-yl-4-pyridin-2-yl-1H-imidazol-2-yl)benzamide co-treated with FGF2 protein] results in increased expression of CPSF7 protein (PMID 37664457)
- [the compound co-treated with 4-(5-benzo(1,3)dioxol-5-yl-4-pyridin-2-yl-1H-imidazol-2-yl)benzamide co-treated with FGF2 protein] results in increased expression of CPT2 protein (PMID 37664457)
- [the compound co-treated with 4-(5-benzo(1,3)dioxol-5-yl-4-pyridin-2-yl-1H-imidazol-2-yl)benzamide co-treated with FGF2 protein] results in increased expression of CPVL protein (PMID 37664457)
- [the compound co-treated with 4-(5-benzo(1,3)dioxol-5-yl-4-pyridin-2-yl-1H-imidazol-2-yl)benzamide co-treated with FGF2 protein] results in increased expression of CRABP1 protein (PMID 37664457)
- [the compound co-treated with 4-(5-benzo(1,3)dioxol-5-yl-4-pyridin-2-yl-1H-imidazol-2-yl)benzamide co-treated with FGF2 protein] results in increased expression of CRABP2 protein (PMID 37664457)
- [the compound co-treated with 4-(5-benzo(1,3)dioxol-5-yl-4-pyridin-2-yl-1H-imidazol-2-yl)benzamide co-treated with FGF2 protein] results in increased expression of CRB2 protein (PMID 37664457)
- [the compound co-treated with 4-(5-benzo(1,3)dioxol-5-yl-4-pyridin-2-yl-1H-imidazol-2-yl)benzamide co-treated with FGF2 protein] results in increased expression of CRK protein (PMID 37664457)
- [the compound co-treated with 4-(5-benzo(1,3)dioxol-5-yl-4-pyridin-2-yl-1H-imidazol-2-yl)benzamide co-treated with FGF2 protein] results in increased expression of CRKL protein (PMID 37664457)
- [the compound co-treated with 4-(5-benzo(1,3)dioxol-5-yl-4-pyridin-2-yl-1H-imidazol-2-yl)benzamide co-treated with FGF2 protein] results in increased expression of CRMP1 protein (PMID 37664457)
- [the compound co-treated with 4-(5-benzo(1,3)dioxol-5-yl-4-pyridin-2-yl-1H-imidazol-2-yl)benzamide co-treated with EGF protein co-treated with FGF2 protein] results in increased expression of CRYAB mRNA (PMID 34480604)
- [the compound co-treated with 4-(5-benzo(1,3)dioxol-5-yl-4-pyridin-2-yl-1H-imidazol-2-yl)benzamide co-treated with FGF2 protein] results in increased expression of CRYZ protein (PMID 37664457)
- [the compound co-treated with 4-(5-benzo(1,3)dioxol-5-yl-4-pyridin-2-yl-1H-imidazol-2-yl)benzamide co-treated with FGF2 protein] results in increased expression of CRYZL1 protein (PMID 37664457)
- [the compound co-treated with 4-(5-benzo(1,3)dioxol-5-yl-4-pyridin-2-yl-1H-imidazol-2-yl)benzamide co-treated with FGF2 protein] results in decreased expression of CSDE1 protein (PMID 37664457)
- [the compound co-treated with 4-(5-benzo(1,3)dioxol-5-yl-4-pyridin-2-yl-1H-imidazol-2-yl)benzamide co-treated with FGF2 protein] results in decreased expression of CSRP2 protein (PMID 37664457)
- [the compound co-treated with 4-(5-benzo(1,3)dioxol-5-yl-4-pyridin-2-yl-1H-imidazol-2-yl)benzamide co-treated with FGF2 protein] results in increased expression of CTBP1 protein (PMID 37664457)
- [the compound co-treated with 4-(5-benzo(1,3)dioxol-5-yl-4-pyridin-2-yl-1H-imidazol-2-yl)benzamide co-treated with FGF2 protein] results in increased expression of CTNNB1 protein (PMID 37664457)
- [the compound co-treated with 4-(5-benzo(1,3)dioxol-5-yl-4-pyridin-2-yl-1H-imidazol-2-yl)benzamide co-treated with FGF2 protein] results in increased expression of CTNNBL1 protein (PMID 37664457)
- [the compound co-treated with 4-(5-benzo(1,3)dioxol-5-yl-4-pyridin-2-yl-1H-imidazol-2-yl)benzamide co-treated with FGF2 protein] results in increased expression of CTSB protein (PMID 37664457)
- [the compound co-treated with 4-(5-benzo(1,3)dioxol-5-yl-4-pyridin-2-yl-1H-imidazol-2-yl)benzamide co-treated with FGF2 protein] results in decreased expression of CTSC protein (PMID 37664457)
- [the compound co-treated with 4-(5-benzo(1,3)dioxol-5-yl-4-pyridin-2-yl-1H-imidazol-2-yl)benzamide co-treated with FGF2 protein] results in decreased expression of CTTN protein (PMID 37664457)
- [the compound co-treated with 4-(5-benzo(1,3)dioxol-5-yl-4-pyridin-2-yl-1H-imidazol-2-yl)benzamide co-treated with FGF2 protein] results in increased expression of CUL2 protein (PMID 37664457)
- [the compound co-treated with 4-(5-benzo(1,3)dioxol-5-yl-4-pyridin-2-yl-1H-imidazol-2-yl)benzamide co-treated with FGF2 protein] results in increased expression of CUL3 protein (PMID 37664457)
- [the compound co-treated with 4-(5-benzo(1,3)dioxol-5-yl-4-pyridin-2-yl-1H-imidazol-2-yl)benzamide co-treated with FGF2 protein] results in decreased expression of CYB5A protein (PMID 37664457)
- [the compound co-treated with 4-(5-benzo(1,3)dioxol-5-yl-4-pyridin-2-yl-1H-imidazol-2-yl)benzamide co-treated with FGF2 protein] results in increased expression of CYB5R3 protein (PMID 37664457)
- [the compound co-treated with 4-(5-benzo(1,3)dioxol-5-yl-4-pyridin-2-yl-1H-imidazol-2-yl)benzamide co-treated with FGF2 protein] results in decreased expression of CYCS protein (PMID 37664457)
- [the compound co-treated with 4-(5-benzo(1,3)dioxol-5-yl-4-pyridin-2-yl-1H-imidazol-2-yl)benzamide co-treated with FGF2 protein] results in increased expression of CYFIP1 protein (PMID 37664457)
- [the compound co-treated with 4-(5-benzo(1,3)dioxol-5-yl-4-pyridin-2-yl-1H-imidazol-2-yl)benzamide co-treated with EGF protein co-treated with FGF2 protein] results in increased expression of CYP24A1 mRNA (PMID 34480604)
- [the compound co-treated with 4-(5-benzo(1,3)dioxol-5-yl-4-pyridin-2-yl-1H-imidazol-2-yl)benzamide co-treated with EGF protein co-treated with FGF2 protein] results in increased expression of CYP26B1 mRNA (PMID 34480604)
- [the compound co-treated with 4-(5-benzo(1,3)dioxol-5-yl-4-pyridin-2-yl-1H-imidazol-2-yl)benzamide co-treated with FGF2 protein] results in decreased expression of CYP2S1 protein (PMID 37664457)
- [the compound co-treated with 4-(5-benzo(1,3)dioxol-5-yl-4-pyridin-2-yl-1H-imidazol-2-yl)benzamide co-treated with EGF protein co-treated with FGF2 protein] results in increased expression of CYP3A5 mRNA (PMID 34480604)
- [the compound co-treated with 4-(5-benzo(1,3)dioxol-5-yl-4-pyridin-2-yl-1H-imidazol-2-yl)benzamide co-treated with FGF2 protein] results in increased expression of CZIB protein (PMID 37664457)
- [the compound co-treated with 4-(5-benzo(1,3)dioxol-5-yl-4-pyridin-2-yl-1H-imidazol-2-yl)benzamide co-treated with FGF2 protein] results in decreased expression of DAD1 protein (PMID 37664457)
- [the compound co-treated with 4-(5-benzo(1,3)dioxol-5-yl-4-pyridin-2-yl-1H-imidazol-2-yl)benzamide co-treated with FGF2 protein] results in decreased expression of DAP3 protein (PMID 37664457)
- [the compound co-treated with 4-(5-benzo(1,3)dioxol-5-yl-4-pyridin-2-yl-1H-imidazol-2-yl)benzamide co-treated with FGF2 protein] results in decreased expression of DAZAP1 protein (PMID 37664457)
- [the compound co-treated with 4-(5-benzo(1,3)dioxol-5-yl-4-pyridin-2-yl-1H-imidazol-2-yl)benzamide co-treated with FGF2 protein] results in decreased expression of DBI protein (PMID 37664457)
- [the compound co-treated with 4-(5-benzo(1,3)dioxol-5-yl-4-pyridin-2-yl-1H-imidazol-2-yl)benzamide co-treated with FGF2 protein] results in increased expression of DBNL protein (PMID 37664457)
- [the compound co-treated with 4-(5-benzo(1,3)dioxol-5-yl-4-pyridin-2-yl-1H-imidazol-2-yl)benzamide co-treated with FGF2 protein] results in increased expression of DCAF7 protein (PMID 37664457)
- [the compound co-treated with 4-(5-benzo(1,3)dioxol-5-yl-4-pyridin-2-yl-1H-imidazol-2-yl)benzamide co-treated with EGF protein co-treated with FGF2 protein] results in increased expression of DCC mRNA (PMID 34480604)
- [the compound co-treated with 4-(5-benzo(1,3)dioxol-5-yl-4-pyridin-2-yl-1H-imidazol-2-yl)benzamide co-treated with EGF protein co-treated with FGF2 protein] results in increased expression of DCN mRNA (PMID 34480604)
- [the compound co-treated with 4-(5-benzo(1,3)dioxol-5-yl-4-pyridin-2-yl-1H-imidazol-2-yl)benzamide co-treated with FGF2 protein] results in increased expression of DCPS protein (PMID 37664457)
- [the compound co-treated with 4-(5-benzo(1,3)dioxol-5-yl-4-pyridin-2-yl-1H-imidazol-2-yl)benzamide co-treated with FGF2 protein] results in increased expression of DCTN1 protein (PMID 37664457)
- [the compound co-treated with 4-(5-benzo(1,3)dioxol-5-yl-4-pyridin-2-yl-1H-imidazol-2-yl)benzamide co-treated with FGF2 protein] results in increased expression of DCTN2 protein (PMID 37664457)
- [the compound co-treated with 4-(5-benzo(1,3)dioxol-5-yl-4-pyridin-2-yl-1H-imidazol-2-yl)benzamide co-treated with FGF2 protein] results in increased expression of DCTN4 protein (PMID 37664457)
- [the compound co-treated with 4-(5-benzo(1,3)dioxol-5-yl-4-pyridin-2-yl-1H-imidazol-2-yl)benzamide co-treated with FGF2 protein] results in increased expression of DCUN1D1 protein (PMID 37664457)
- [the compound co-treated with 4-(5-benzo(1,3)dioxol-5-yl-4-pyridin-2-yl-1H-imidazol-2-yl)benzamide co-treated with EGF protein co-treated with FGF2 protein] results in increased expression of DCX mRNA (PMID 34480604)
- [the compound co-treated with 4-(5-benzo(1,3)dioxol-5-yl-4-pyridin-2-yl-1H-imidazol-2-yl)benzamide co-treated with FGF2 protein] results in increased expression of DCX protein (PMID 37664457)
- [the compound co-treated with 4-(5-benzo(1,3)dioxol-5-yl-4-pyridin-2-yl-1H-imidazol-2-yl)benzamide co-treated with FGF2 protein] results in increased expression of DCXR protein (PMID 37664457)
- [the compound co-treated with 4-(5-benzo(1,3)dioxol-5-yl-4-pyridin-2-yl-1H-imidazol-2-yl)benzamide co-treated with FGF2 protein] results in increased expression of DDAH1 protein (PMID 37664457)
- [the compound co-treated with 4-(5-benzo(1,3)dioxol-5-yl-4-pyridin-2-yl-1H-imidazol-2-yl)benzamide co-treated with FGF2 protein] results in increased expression of DDAH2 protein (PMID 37664457)
- [the compound co-treated with 4-(5-benzo(1,3)dioxol-5-yl-4-pyridin-2-yl-1H-imidazol-2-yl)benzamide co-treated with FGF2 protein] results in decreased expression of DDOST protein (PMID 37664457)
- [the compound co-treated with 4-(5-benzo(1,3)dioxol-5-yl-4-pyridin-2-yl-1H-imidazol-2-yl)benzamide co-treated with FGF2 protein] results in increased expression of DDX1 protein (PMID 37664457)
- [the compound co-treated with 4-(5-benzo(1,3)dioxol-5-yl-4-pyridin-2-yl-1H-imidazol-2-yl)benzamide co-treated with FGF2 protein] results in increased expression of DDX17 protein (PMID 37664457)
- [the compound co-treated with 4-(5-benzo(1,3)dioxol-5-yl-4-pyridin-2-yl-1H-imidazol-2-yl)benzamide co-treated with FGF2 protein] results in decreased expression of DDX18 protein (PMID 37664457)
- [the compound co-treated with 4-(5-benzo(1,3)dioxol-5-yl-4-pyridin-2-yl-1H-imidazol-2-yl)benzamide co-treated with FGF2 protein] results in decreased expression of DDX20 protein (PMID 37664457)
- [the compound co-treated with 4-(5-benzo(1,3)dioxol-5-yl-4-pyridin-2-yl-1H-imidazol-2-yl)benzamide co-treated with FGF2 protein] results in decreased expression of DDX21 protein (PMID 37664457)
- [the compound co-treated with 4-(5-benzo(1,3)dioxol-5-yl-4-pyridin-2-yl-1H-imidazol-2-yl)benzamide co-treated with FGF2 protein] results in decreased expression of DDX27 protein (PMID 37664457)
- [the compound co-treated with 4-(5-benzo(1,3)dioxol-5-yl-4-pyridin-2-yl-1H-imidazol-2-yl)benzamide co-treated with FGF2 protein] results in decreased expression of DDX39A protein (PMID 37664457)
- [the compound co-treated with 4-(5-benzo(1,3)dioxol-5-yl-4-pyridin-2-yl-1H-imidazol-2-yl)benzamide co-treated with FGF2 protein] results in decreased expression of DDX46 protein (PMID 37664457)
- [the compound co-treated with 4-(5-benzo(1,3)dioxol-5-yl-4-pyridin-2-yl-1H-imidazol-2-yl)benzamide co-treated with FGF2 protein] results in decreased expression of DDX47 protein (PMID 37664457)
- [the compound co-treated with 4-(5-benzo(1,3)dioxol-5-yl-4-pyridin-2-yl-1H-imidazol-2-yl)benzamide co-treated with FGF2 protein] results in decreased expression of DDX54 protein (PMID 37664457)
- [the compound co-treated with 4-(5-benzo(1,3)dioxol-5-yl-4-pyridin-2-yl-1H-imidazol-2-yl)benzamide co-treated with FGF2 protein] results in increased expression of DECR1 protein (PMID 37664457)
- [the compound co-treated with 4-(5-benzo(1,3)dioxol-5-yl-4-pyridin-2-yl-1H-imidazol-2-yl)benzamide co-treated with FGF2 protein] results in increased expression of DENR protein (PMID 37664457)
- [the compound co-treated with 4-(5-benzo(1,3)dioxol-5-yl-4-pyridin-2-yl-1H-imidazol-2-yl)benzamide co-treated with FGF2 protein] results in increased expression of DERA protein (PMID 37664457)

Compound: LDN 193189 (MeSH C554430)
